ATP1B2: innate immunity interactions
Curated in InnateDB. Organism: Homo sapiens.

- ATP1B2 physically interacts with RS1 (physical interaction). affinity chromatography technology, retina, PMID 17804407